Detecting DNA: An Overview of DNA Recognition by Inflammasomes and Protection against Bacterial Respiratory Infections
Detecting DNA: An Overview of DNA Recognition by Inflammasomes and Protection against Bacterial Respiratory Infections. Juselyn D. Tupik, et al. Cells. 2022 May;11(10):1681. PMC9139316, F1

Mechanism of DNA effectors STING, ZBP1, and inflammasome activation in response to DNA. Inflammasome initiation of inflammatory cytokine activation and pyroptosis following nucleic acid stimulation can occur directly in the ALR inflammasomes AIM2 and IFI16. However, inflammasome activation to DNA, particularly by the NLR inflammasome NLRP3, may also be regulated by caspase-11/4/5 activation or the DNA sensing effectors STING and ZBP1. Upon sensing of DNA, effector STING in the cGAS axis induces the production of Type I IFNs, initiating IFN-alpha/beta receptor (IFNAR) and JAK-STAT activation of Interferon-stimulated Response Elements (IRSEs). This, in turn, promotes priming of inflammasome components and DNA effectors. The DNA sensing effector ZBP1 also initiates inflammasome activation and multiple forms of cell death in the proposed PAN-optosome pathway of cell death [,,,,,,,,,]. Created with BioRender.com (Agreement #AG23XLKR9E; accessed on 16 May 2022).

Candidate Homo sapiens genes, from OCR of the figure and alias matching: IRF3, NLRP3, AIM2, CASP5, CASP4, CASP1, NEK7, ZBP1, IFI16, TBK1, IL1B, CGAS, RIPK3, GSDMD
